Reaction: UDP-D-galactose + 1,2-Diacyl-3-beta-D-galactosyl-sn-glycerol <-> UDP + Digalactosyl-diacylglycerol (SABIO-RK)